Curated chemical-gene interactions, Comparative Toxicogenomics Database
Organism: Mus musculus

The compound results in decreased activity of protein:
- Gsk3b (PMID 19159680)

Interactions in context:
- [the compound results in decreased activity of GSK3B protein] which results in increased expression of CTNNB1 protein (PMID 19159680)
- the compound inhibits the reaction [Cisplatin results in increased expression of IL6 mRNA] (PMID 24560772)
- the compound inhibits the reaction [Cyclosporine results in increased cleavage of PARP1 protein] (PMID 22155090)
- the compound inhibits the reaction [Cisplatin results in increased expression of TNF mRNA] (PMID 24560772)

Effects on cell and tissue processes:
- [the compound results in decreased activity of GSK3B protein] which results in decreased adipose tissue development, in Mesenchymal Stem Cells, Cell Line (PMID 18687779)
- the compound inhibits the reaction [Cisplatin results in decreased cell population proliferation], in Organ of Corti, Cell Line (PMID 24560772)

Compound: 3-(3-chloro-4-hydroxyphenylamino)-4-(4-nitrophenyl)-1H-pyrrole-2,5-dione (MeSH C417520)
